Sec14p regulates both PtdCho and phosphoinositide biosynthesis
Phosphatidylinositol transfer proteins and functional specification of lipid signaling pools. Vytas A. Bankaitis, et al. Adv Enzyme Regul. ;47:27-40. PMC2080876, F1

Sec14p regulates both PtdCho and phosphoinositide biosynthesis. Sec14p coordinates the interface between lipid metabolism and transport vesicle biogenesis from yeast trans-Golgi membranes. Sec14p-mediated regulation of lipid metabolism is twofold: inhibition of PtdCho biosynthesis and diacylglycerol (DAG) consumption via the CDP-choline pathway (left panel) and stimulation of PtdIns-4-phosphate production via the Pik1p PtdIns 4-OH kinase.
